Pyridoxine-HCl (cpd30645) in ModelSEED biochemistry

Synonyms: 2-methyl-3-hydroxy-4,5-bis(hydroxymethyl)pyridine hydrochloride; 3-hydroxy-4,5-dimethylol--picoline hydrochloride; 5-hydroxy-6-methyl-3,4-pyridinedimethanol hydrochloride; pyridoxine HCl; pyridoxol hydrochloride; vitamin B6 hydrochloride

MetaCyc CPD185E-7

Formed in:
- Pyridoxine-HCl [inside] <=> Pyridoxine-HCl [outside] (rxn39165)